MNXR201197: 3-amino-2-hydroxy-4-methoxybenzoate:nitrite ligase (AMP-forming)

Reaction: nitrite (MNXM107) + 3-amino-2-hydroxy-4-methoxybenzoate (MNXM1132426) + ATP (MNXM3) = diphosphate (MNXM11) + cremeomycin (MNXM1373030) + AMP (MNXM728294) + H2O (WATER)
Mass and charge balanced.
Compounds:
- nitrite (MNXM107; chebi:16301), NO2, charge -1, SMILES O=N[O-]
- 3-amino-2-hydroxy-4-methoxybenzoate (MNXM1132426; chebi:180662), C8H8NO4, charge -1, SMILES COC1=CC=C(C(=O)[O-])C(O)=C1N
- ATP (MNXM3; chebi:30616), C10H12N5O13P3, charge -4, SMILES NC1=NC=NC2=C1N=CN2[C@@H]1O[C@H](COP(=O)([O-])OP(=O)([O-])OP(=O)([O-])[O-])[C@@H](O)[C@H]1O
- diphosphate (MNXM11; chebi:33019), HO7P2, charge -3, SMILES [H]OP(=O)([O-])OP(=O)([O-])[O-]
- cremeomycin (MNXM1373030; chebi:180678), C8H5N2O4, charge -1, SMILES COC1=CC=C(C(=O)[O-])C(=O)C1=[N+]=[N-]
- AMP (MNXM728294; chebi:456215), C10H12N5O7P, charge -2, SMILES NC1=NC=NC2=C1N=CN2[C@@H]1O[C@H](COP(=O)([O-])[O-])[C@@H](O)[C@H]1O
- H2O (WATER; mnx:WATER), H2O, charge 0, SMILES [H]O[H]
EC numbers: 6.7.1.1 (3-amino-2-hydroxy-4-methoxybenzoate diazotase)

The same reaction in each source database:
- KEGG R12943 (3-amino-2-hydroxy-4-methoxybenzoate:nitrite ligase (AMP-forming)): ATP + 3-Amino-2-hydroxy-4-methoxybenzoate + Nitrite <=> AMP + Diphosphate + Cremeomycin + H2O
- MetaCyc RXN-22533: ATP + 3-amino-2-hydroxy-4-methoxybenzoate + nitrite => cremeomycin + H2O + AMP + diphosphate
- Rhea 69004: 3-amino-2-hydroxy-4-methoxybenzoate + nitrite + ATP = cremeomycin + AMP + diphosphate + H2O
